Reaction: 1,2-Diacyl-sn-glycerol(18:2(9Z,12Z)/20:5(5Z,8Z,11Z,14Z,17Z)) + Phosphatidylcholine(14:0/18:2(9Z,12Z)) = 1-14:0-2-lysophosphatidylcholine + Triacylglycerol (18:2(9Z,12Z)/20:5(5Z,8Z,11Z,14Z,17Z)/18:2(9Z,12Z))
Not balanced or not checked.

The same reaction in each source database:
- BiGG: 1-14:0-2-lysophosphatidylcholine + Triacylglycerol (18:2(9Z,12Z)/20:5(5Z,8Z,11Z,14Z,17Z)/18:2(9Z,12Z)) = Phosphatidylcholine(14:0/18:2(9Z,12Z)) + 1,2-Diacyl-sn-glycerol(18:2(9Z,12Z)/20:5(5Z,8Z,11Z,14Z,17Z))

Names: Phospholipid: diacylglycerol acyltransferase (18:2(9Z,12Z)/20:5(5Z,8Z,11Z,14Z,17Z)/18:2(9Z,12Z))

Source identifiers: BiGG PLDAGAT_LNA_EPA_LNA_PC_1_c
MetaNetX MNXR161548
